SF3B3: pathway-derived functional interactions
Reactome functional interaction network. Organism: Homo sapiens.

- SF3B3 acts on [catalysis, same complex, shared input] ACIN1, AQR, BCAS2, BUD13, BUD31, CCDC12, CDC5L, CRNKL1, CTNNBL1, CWC15, CWC22, CWC25, CWC27, DHX16, DHX38, EIF4A3, GPKOW, HSPA8, ISY1, MFAP1, PLRG1, PNN, PPIE, PPIL1, PPIL2, PPIL3, PRCC, PRPF19, PRPF38A, RBM22, RBMX2, RNF113A, RNPS1, SAP18, SNIP1, SNW1, UBL5, WBP4, XAB2, ZMAT2, ZNF830.
- SF3B3 acts on [catalysis, shared input] CASC3, DHX35, GPATCH1, MAGOH, MAGOHB, NSRP1, PPIG, PPIL4, PPWD1, RBM8A, SYF2, UPF3B, WDR70, YJU2.
- SF3B3 acts on and is acted on by [catalysis, same complex, shared input] PQBP1, WBP11.
- SF3B3 is acted on by [catalysis, same complex, shared input] DDX5, DHX9, FUS, GTF2F1, GTF2F2, HNRNPA1, HNRNPA2B1, HNRNPA3, HNRNPC, HNRNPD, HNRNPF, HNRNPH1, HNRNPH2, HNRNPK, HNRNPL, HNRNPM, HNRNPR, HNRNPU, HTATSF1, NCBP1, NCBP2, PCBP1, PCBP2, POLR2A, POLR2B, POLR2C, POLR2D, POLR2E, POLR2F, POLR2G, POLR2H, POLR2I, POLR2J, POLR2K, POLR2L, PRPF40A, PTBP1, RBM10, RBM25, RBM39, RBMX, SNRNP70, SNRPA, SNRPB, SNRPC, SNRPD1, SNRPD2, SNRPD3, SNRPE, SNRPF, SNRPG, SRRM2, SRRT, SRSF1, SRSF10, SRSF11, SRSF12, SRSF2, SRSF3, SRSF4, SRSF5, SRSF6, SRSF7, SRSF8, SRSF9, SUGP1, TRA2B, U2AF1, U2AF1L4, U2AF2, YBX1.
- SF3B3 is acted on by [catalysis, shared input] LUC7L3, RBM7, SF1.
- SF3B3 is acted on by [expression control] YY1.
- SF3B3 is functionally linked, without direction, to [same complex, shared input] ALYREF, CCAR1, CDC40, DDX23, DDX39B, DNAJC8, EFTUD2, IK, LSM2, LSM3, LSM4, LSM5, LSM6, LSM7, LSM8, MTREX, PDCD7, PPIH, PPP1R8, PRP4K, PRPF3, PRPF31, PRPF4, PRPF6, PRPF8, RBM42, RBM5, SART1, SMU1, SNRNP200, SNRNP25, SNRNP27, SNRNP35, SNRNP40, SNRNP48, SNU13, SRRM1, TCERG1, TXNL4A, USP39, ZRSR2.
- SF3B3 is functionally linked, without direction, to [same complex] CD2BP2, CHERP, CLP1, CPSF1, CPSF2, CPSF3, CPSF4, CPSF6, CPSF7, CSTF1, CSTF2, CSTF2T, CSTF3, DDX42, DDX46, DHX15, ELAVL1, ELAVL2, FIP1L1, HNRNPA0, HNRNPUL1, NUDT21, PABPN1, PAPOLA, PCF11, PHF5A, PUF60, RBM17, RNPC3, SF3A1, SF3A2, SF3A3, SF3B1, SF3B2, SF3B4, SF3B5, SF3B6, SMNDC1, SNRPA1, SNRPB2, SNRPN, SYMPK, U2SURP, WDR33, ZCRB1, ZMAT5.